Reaction catalysed:
- Cleavage of only two bonds: 10-His-|-Leu-11 and 14-Ala-|-Leu-15, in the insulin B chain

This is EC 3.4.24.52, trimerelysin I.
Other names: hemorrhagic proteinase HR1a; Trimeresurus metalloendopeptidase I
Class: Hydrolases (EC 3.-.-.-) > Acting on peptide bonds (peptidases) (EC 3.4.-.-) > Metalloendopeptidases (EC 3.4.24.-)
Comments:
- Hemorrhagic endopeptidase of pI 4.4 from the venom of the habu snake (Trimeresurus flavoviridis).
- Belongs to peptidase family M12B.
